CD38 (Homo sapiens): relations recorded in KEGG
These relations were computed from reaction records, so a cited paper may support only one of the underlying steps.

CD38 catalyses a step that follows the step catalysed by CA1 [PMID 8253715].
CD38 catalyses a step that precedes the step catalysed by ADPRM [PMID 8253715]; CA1; ENTPD2; ENTPD3; ENTPD5; NUDT5 [PMID 8253715, 8394137, 10567213, 10722730, 12717453, 27257257]; NUDT9 [PMID 8253715].